3-Dimethylallyl-beta-hydroxy-L-tyrosyl-[pcp] <=> 3-Dimethylallyl-4-hydroxybenzaldehyde
KEGG reaction R06761

Equation
3-Dimethylallyl-beta-hydroxy-L-tyrosyl-[pcp] <=> 3-Dimethylallyl-4-hydroxybenzaldehyde

Compounds
* 3-Dimethylallyl-4-hydroxybenzaldehyde (C12459, C12H14O2)
* 3-Dimethylallyl-beta-hydroxy-L-tyrosyl-[pcp] (C12460, C14H18NO3SR)

Substrate-product pairs
* 3-Dimethylallyl-4-hydroxybenzaldehyde / 3-Dimethylallyl-beta-hydroxy-L-tyrosyl-[pcp] (RC00596)

Pathways
* Novobiocin biosynthesis (map00401)
* Biosynthesis of secondary metabolites (map01110)

Comment
* unclear reaction
